Caption: UDP-GlcNAc biosynthetic pathway.
Paper: Overcoming Mycobacterium tuberculosis through small molecule inhibitors to break down cell wall synthesis. Wenbin Kuang, et al. Acta Pharm Sin B. 2022 Aug;12(8):3201-3214. PMC9366312, F5
Pathway figure: Overcoming Mycobacterium tuberculosis through small molecule inhibitors to break down cell wall synthesis
